Trmt10a (MGI:MGI:1920421)
GO-CAM causal activity model. Organism: Mus musculus.

Annotated activities:
- Trmt10a acts causally upstream of or within magnesium ion homeostasis [mutant phenotype: PMID 23870131]